Organism: Chlorobium phaeobacteroides (strain DSM 266 / SMG 266 / 2430)

Sub-pathway: D-glyceraldehyde 3-phosphate and glycerone phosphate from D-glucose
Step 2 of 4: Glucose-6-phosphate isomerase, gene pgi (Cpha266_1095), UniProt A1BFF9, EC 5.3.1.9
  alpha-D-glucose 6-phosphate = beta-D-fructose 6-phosphate [RHEA:11816]
  Location: Cytoplasm
  Evidence for the pathway: by sequence model

Sub-pathway: D-glyceraldehyde 3-phosphate from glycerone phosphate
Step 1 of 1: Triosephosphate isomerase, gene tpiA (Cpha266_1852), UniProt A1BHJ1, EC 5.3.1.1
  D-glyceraldehyde 3-phosphate = dihydroxyacetone phosphate [RHEA:18585]
  Location: Cytoplasm
  Evidence for the pathway: by sequence model

Sub-pathway: pyruvate from D-glyceraldehyde 3-phosphate
Step 2 of 5: Phosphoglycerate kinase, gene pgk (Cpha266_2734), UniProt A1BJZ1, EC 2.7.2.3
  (2R)-3-phosphoglycerate + ATP = (2R)-3-phospho-glyceroyl phosphate + ADP [RHEA:14801]
  Location: Cytoplasm
  Evidence for the pathway: by sequence model
Step 3 of 5: 2,3-bisphosphoglycerate-dependent phosphoglycerate mutase, gene gpmA (Cpha266_0627), UniProt A1BE55, EC 5.4.2.11
  (2R)-2-phosphoglycerate = (2R)-3-phosphoglycerate [RHEA:15901]
  Evidence for the pathway: by sequence model
Step 4 of 5: Enolase, gene eno (Cpha266_0223), UniProt A1BD13, EC 4.2.1.11
  (2R)-2-phosphoglycerate = phosphoenolpyruvate + H2O [RHEA:10164]
  Cofactors: Mg(2+)
  Location: Cytoplasm. Secreted. Cell surface
  Evidence for the pathway: by sequence model

Pathway: glycolysis (carbohydrate degradation) in Chlorobium phaeobacteroides (strain DSM 266 / SMG 266 / 2430).
